Type: protein
Organism: Homo sapiens

Targets:
- [this protein] up-regulates the activity of NEO1 by binding. PMID 28245592
- [this protein] up-regulates the activity of UNC5 (protein family) by binding. PMID 25881791

Regulator: NTN3
Identifier: O00634
Protein name: Netrin-3